Relations of Homo sapiens GGCT in HumanCyc, through Pathway Commons
Pathway Commons derived these pairs by rule from the database's reactions. Any PMIDs belong to those reactions, and may not test the pair.

GGCT catalyses a step that follows the step catalysed by GGT3P [PMID 18515354].